MNXR166130: carboxylesterase

Reaction: a carboxylic ester + H2O = an alcohol + a carboxylate
Not balanced or not checked.
EC numbers: 3.1.1.1 (carboxylesterase)

The same reaction in each source database:
- Rhea 21164: a carboxylic ester + H2O = an alcohol + a carboxylate + H(+)
